PABPC4: innate immunity interactions
Curated in InnateDB. Organism: Homo sapiens.

- BMI1 physically associates with PABPC4 (physical association). coimmunoprecipitation, epithelial cell, prostate gland, PMID 24457600
- RNF2 (RING1B) physically associates with PABPC4 (physical association). anti bait coimmunoprecipitation, epithelial cell, prostate gland, PMID 24457600